MNXR181637: alcohol dehydrogenase [NAD(P)+]

Reaction: NADH + (2E)-geranial + H(+) = (S)-linalool + NAD(+)
Mass and charge balanced.
Compounds:
- NADH (MNXM10; chebi:57945), C21H27N7O14P2, charge -2, SMILES NC(=O)C1=CN([C@@H]2O[C@H](COP(=O)([O-])OP(=O)([O-])OC[C@H]3O[C@@H](N4C=NC5=C4N=CN=C5N)[C@H](O)[C@@H]3O)[C@@H](O)[C@H]2O)C=CC1
- (2E)-geranial (MNXM1368412; chebi:16980), C10H16O, charge 0, SMILES CC(C)=CCC/C(C)=C/C=O
- H(+) (MNXM1; mnx:PROTON), H, charge 1, SMILES [H+]
- (S)-linalool (MNXM1106990; chebi:98), C10H18O, charge 0, SMILES C=C[C@@](C)(O)CCC=C(C)C
- NAD(+) (MNXM8; chebi:57540), C21H26N7O14P2, charge -1, SMILES NC(=O)C1=CC=C[N+]([C@@H]2O[C@H](COP(=O)([O-])OP(=O)([O-])OC[C@H]3O[C@@H](N4C=NC5=C4N=CN=C5N)[C@H](O)[C@@H]3O)[C@@H](O)[C@H]2O)=C1
EC numbers: 1.1.1.71 (alcohol dehydrogenase [NAD(P)(+)])

The same reaction in each source database:
- ModelSEED rxn36311 (alcohol dehydrogenase [NAD(P)+]; ALCOHOL-DEHYDROGENASE-NADP+-RXN.c.metaexp.CPD-8997_GERANIAL_NAD_NADH; alcohol dehydrogenase [NAD(P)]; alcohol:NAD(P)+ oxidoreductase; aldehyde reductase (NADPH/NADH); retinal reductase): NAD + (+)-Linalool = NADH + H+ + Geranial
